Organism: Mus musculus
Source: iPTMnet
Note: the organism is that of the substrates

Substrates (phosphorylation sites) (7):
- Chek1 (checkpoint kinase 1): S317 (UniProt); PMID 17376776
- H2ax (H2A.X variant histone): S140 (UniProt); PMID 11242108
- Taok3 (TAO kinase 3): S324 (UniProt); PMID 17242355
- Stk11 (serine/threonine kinase 11): T366 (UniProt); PMID 11853558
- Nbn (nibrin): S343 (UniProt); PMID 17376776
- Trp53 (transformation related protein 53): S18 (UniProt); PMID 15195100
- Ttc5 (tetratricopeptide repeat domain 5): S203 (UniProt); PMID 15448695

Enzyme: ATM
